BLNK在BCR信号通路中的作用机制Mechanism of BLNK in the BCR signaling pathway
B细胞连接蛋白的结构、功能及其在B细胞相关疾病发展中的作用. , et al. Nan Fang Yi Ke Da Xue Xue Bao. 2019 Feb 20;39(2):253-256, 封三. PMC6765629, 1
